MNXR158106: UDP-Glucuronosyltransferase (UGT) cytosolic (hyodeoxycholic acid)

Reaction: Hyodeoxycholic acid-6glucuronide, HDCA-6G (MNXM1093133) + UDP (MNXM1102128) = UDP-alpha-D-glucuronate (MNXM1104890) + hyodeoxycholate (MNXM1108052)
Not balanced or not checked.
Compounds:
- Hyodeoxycholic acid-6glucuronide, HDCA-6G (MNXM1093133; biggM:hdca6g)
- UDP (MNXM1102128; chebi:58223), C9H11N2O12P2, charge -3, SMILES O=C1C=CN([C@@H]2O[C@H](COP(=O)([O-])OP(=O)([O-])[O-])[C@@H](O)[C@H]2O)C(=O)N1
- UDP-alpha-D-glucuronate (MNXM1104890; chebi:58052), C15H19N2O18P2, charge -3, SMILES O=C1C=CN([C@@H]2O[C@H](COP(=O)([O-])OP(=O)([O-])O[C@H]3O[C@H](C(=O)[O-])[C@@H](O)[C@H](O)[C@H]3O)[C@@H](O)[C@H]2O)C(=O)N1
- hyodeoxycholate (MNXM1108052; chebi:58875), C24H39O4, charge -1, SMILES C[C@H](CCC(=O)[O-])[C@H]1CC[C@H]2[C@@H]3C[C@H](O)[C@@H]4C[C@H](O)CC[C@]4(C)[C@H]3CC[C@]12C

The same reaction in each source database:
- BiGG HDCA6GSc (UDP-Glucuronosyltransferase (UGT) cytosolic (hyodeoxycholic acid)): H+ + UDP C9H11N2O12P2 + Hyodeoxycholic acid-6glucuronide, HDCA-6G = UDP-D-glucuronate + Hyodesoxycholic Acid
- BiGG HDCA6GSr (UDP-Glucuronosyltransferase (UGT) ER (hyodeoxycholic acid)): H+ + UDP C9H11N2O12P2 + Hyodeoxycholic acid-6glucuronide, HDCA-6G = UDP-D-glucuronate + Hyodesoxycholic Acid
